Regulon: Arth_3541 regulon
Organism: Clavibacter michiganensis subsp. michiganensis NCPPB 382
Source: RegPrecise 3
Regulator type: Transcription factor
Size: 4 genes in 4 operons
Method: comparative genomics reconstruction; positions are relative to the first gene's start codon
Regulator family: GntR/Others
Regulator locus tag: CMM_0733
Regulog: Arth_3541 - Micrococcineae

Regulated operons:
Operon Arth_3539
  Site: TGTGCTGTATACAGTAGG at -97 (score 5.3)
  Arth_3539 (CMM_0731): Protein of unknown function DUF2848
Operon Arth_3540
  Site: CCTACTGTATACAGCACA at -85 (score 5.3)
  Arth_3540 (CMM_0732): Major facilitator superfamily transporter
Operon Arth_3541
  Site: CGTGATGTATACATAGCG at -19 (score 5)
  Arth_3541 (CMM_0733): Transcriptional regulator, GntR family
Operon Arth_3542
  Site: CGCTATGTATACATCACG at -27 (score 5)
  Arth_3542 (CMM_0734): Nitrilase/cyanide hydratase and apolipoprotein N-acyltransferase
